Synthetic biology promotes the capture of CO2 to produce fatty acid derivatives in microbial cell factories
Synthetic biology promotes the capture of CO2 to produce fatty acid derivatives in microbial cell factories. Xiaofang Liu, et al. Bioresour Bioprocess. 2022 Dec;9(1):124. PMC10992411, F3

Common fixed pathway of CO2. The number of enzymes, the amount of ATP consumed and the reduction equivalent are given, and the metabolic spillover products of each pathway are represented in blue font

Text mining of the figure suggests these Homo sapiens genes: DECR1, ATP8A2, GSTM1, HP, PMPCA, PAEP, PREP, PTPN22
